A lipid-related gene of Arabidopsis thaliana (LIPID MAPS Proteome Database).

GO function: lipase activity (IEA)
GO process: lipid metabolic process (IEA)
Domains: Lipase, GDSL; Lipase, GDSL, active site

Together, these records describe AT1G20132, GDSL-like Lipase/Acylhydrolase superfamily protein (Arabidopsis thaliana).